Candidate Homo sapiens genes, from OCR of the figure and alias matching: HK2, GPI, PFKL, ALDOA, TPI1, SMAD4, ALDOC, PIK3C2G, PDE4A, PDE10A, YWHAG, PDK1, ELAVL1, CREBBP, PGAM2, ENO2

Caption: Model of the (a) glycolysis and (b) PKA-AMPK pathway genes and metabolites modulated by dietary BRBs during oral carcinogenesis. Downregulated genes and metabolites are shown in green.
Paper: Metabolic Regulation of Glycolysis and AMP Activated Protein Kinase Pathways during Black Raspberry-Mediated Oral Cancer Chemoprevention. Thomas J. Knobloch, et al. Metabolites. 2019 Jul;9(7):140. PMC6680978, Figure 4
Pathway figure: The (a) glycolysis and (b) PKA-AMPK pathway genes and metabolites modulated by dietary BRBs during oral carcinogenesis
